3-methylquercetin
organism not stated, Comparative Toxicogenomics Database, MeSH C047368

Interactions in context:
- 3-methylquercetin inhibits the reaction [AGT protein results in increased expression of NCF1 protein] (PMID 25562607)

Effects on cell and tissue processes:
- 3-methylquercetin inhibits the reaction [AGT protein results in increased superoxide anion generation], in Endothelium (PMID 25562607)
